MNXR116048: protein-glutamate methylesterase

Reaction: L-glutamic acid residue (MNXM59399) + methanol (MNXM729799) = L-glutamate O(5)-methyl ester residue (MNXM727787) + H2O (WATER)
Mass and charge balanced.
EC numbers: 3.1.1.61 (protein-glutamate methylesterase)

The same reaction in each source database:
- MetaCyc MCPMETEST-RXN: a [protein]-L-glutamate-O5-methyl-ester + H2O => a [protein]-alpha-L-glutamate + methanol + H+
- ModelSEED rxn40889: H2O + protein-L-glutamate-O4-methyl-ester = H+ + Methanol + Protein-alpha-L-Glutamates
